Organism: Lactobacillaceae
Source: RegPrecise 3
Regulator type: RNA regulatory element
Genomes: Leuconostoc mesenteroides subsp. mesenteroides ATCC 8293 (7 genes); Lactobacillus plantarum WCFS1 (9 genes); Pediococcus pentosaceus ATCC 25745 (1 genes); Lactobacillus sakei subsp. sakei 23K (1 genes); Lactobacillus casei ATCC 334 (7 genes); Lactobacillus fermentum IFO 3956 (1 genes); Lactobacillus salivarius subsp. salivarius UCC118 (1 genes); Lactobacillus brevis ATCC 367 (2 genes); Lactobacillus reuteri JCM 1112 (1 genes); Lactobacillus rhamnosus GG (1 genes)

Regulated gene orthologs, most conserved first:
- trpS (Tryptophanyl-tRNA synthetase (EC 6.1.1.2) ## type 2): 9 of 10 genomes (lp_0434, PEPE_0256, LSA0327, LSEI_2624, LAF_0067, LSL_0218, LVIS_0448, LAR_0194, LGG_02609)
- trpB (Tryptophan synthase beta chain (EC 4.2.1.20)): 3 of 10 genomes (LEUM_1176, lp_1657, LSEI_0075)
- trpD (Anthranilate phosphoribosyltransferase (EC 2.4.2.18)): 3 of 10 genomes (LEUM_1175, lp_1654, LSEI_0078)
- trpC (Indole-3-glycerol phosphate synthase (EC 4.1.1.48)): 3 of 10 genomes (LEUM_1174, lp_1655, LSEI_0077)
- trpF (Phosphoribosylanthranilate isomerase (EC 5.3.1.24)): 3 of 10 genomes (LEUM_1173, lp_1656, LSEI_0076)
- trpA (Tryptophan synthase alpha chain (EC 4.2.1.20)): 3 of 10 genomes (LEUM_1172, lp_1658, LSEI_0074)
- oppA (Oligopeptide ABC transporter, periplasmic oligopeptide-binding protein OppA (TC 3.A.1.5.1)): 3 of 10 genomes (lp_0092, LSEI_2797, LVIS_0057)
- trpE (Anthranilate synthase, aminase component (EC 4.1.3.27) # TrpAa): 2 of 10 genomes (LEUM_1171, lp_1652)
- trpG (Anthranilate synthase, amidotransferase component (EC 4.1.3.27) # TrpAb): 2 of 10 genomes (LEUM_1170, lp_1653)

Regulog: T-box(Trp) - Lactobacillaceae
Biological process: Amino acid metabolism
Effector: Trp-tRNA
Regulator family: RF00230
